formaldehyde assimilation II (assimilatory RuMP Cycle)

Source: MetaCyc pathway diagram

Identifier: PWY-1861

Processes:
1. β-D-fructose 1,6-bisphosphate <=> D-glyceraldehyde 3-phosphate + DHAP
   catalysed by: D-fructose 1,6-bisphosphate aldolase; Fba (needs or is activated by citrate); fructose-1,6-phosphate aldolase (inhibited by DHAP); fructose-bisphosphate aldolase B; FbaA; fructose-bisphosphate aldolase C; fructose-bisphosphate aldolase A; 6-deoxy-5-ketofructose 1-phosphate synthase; FbaA (needs or is activated by ammonium, Zn2+, K+) (inhibited by EDTA, Ni2+); Fba (inhibited by EDTA); fructose-1,6-biphosphate aldolase; cytosolic fructose-bisphosphate aldolase; chloroplastic fructose-bisphosphate aldolase [chloroplast]; FbaB; cytosolic fructose-1,6-bisphosphate aldolase (inhibited by D-ribose 5-phosphate, ADP, ATP, AMP); cytosolic fructose-1,6-biphosphate aldolase (needs or is activated by D-ribose 5-phosphate) (inhibited by L-dehydro-ascorbate, D-gluconate 6-phosphate, phosphoenolpyruvate); Fba; FbaB (needs or is activated by citrate) (inhibited by borohydride); fructose-bisphosphate aldolase
2. D-erythrose 4-phosphate + F6P <=> D-sedoheptulose 7-phosphate + D-glyceraldehyde 3-phosphate
   catalysed by: TalB (inhibited by aldehydo-D-arabinose 5-phosphate, L-glyceraldehyde, tris, phosphate)
3. D-glyceraldehyde 3-phosphate + F6P <=> D-xylulose 5-phosphate + D-erythrose 4-phosphate
   catalysed by: TktB; TktA; TktA (needs or is activated by Mn2+, thiamine diphosphate) (inhibited by superoxide)
4. D-glyceraldehyde 3-phosphate + D-sedoheptulose 7-phosphate <=> D-xylulose 5-phosphate + D-ribose 5-phosphate
   catalysed by: TktA (needs or is activated by thiamine diphosphate, Mn2+, Mg2+) (inhibited by aldehydo-D-arabinose 5-phosphate, 2'-methoxythiamine pyrophosphate); TktB; TktA
5. D-xylulose 5-phosphate <=> D-ribulose 5-phosphate
   catalysed by: Rpe
6. D-ribose 5-phosphate <=> D-ribulose 5-phosphate
   catalysed by: RpiB (inhibited by iodoacetate); RpiA; RpiA (inhibited by aldehydo-D-arabinose 5-phosphate, AMP)
7. D-ribulose 5-phosphate + formaldehyde <=> hexulose 6-phosphate
   catalysed by: RmpA (needs or is activated by Mg2+) (inhibited by EDTA, Cu2+, Pb2+, Hg2+, glycolaldehyde); Hps; RmpA (needs or is activated by Mn2+, Mg2+) (inhibited by EDTA, o-phenanthroline, tiron); TK0475
8. hexulose 6-phosphate <=> F6P
   catalysed by: TK0475; RmpB
9. ATP + F6P => ADP + β-D-fructose 1,6-bisphosphate + H+
   catalysed by: PFK-B; PfkA; PFK-C; 6-phosphofructokinase (needs or is activated by citrate [leucoplast], F6P [leucoplast]) (inhibited by ATP [leucoplast], phosphoenolpyruvate [leucoplast], 3-phospho-D-glycerate [leucoplast], sodium sulfate [leucoplast], ADP [leucoplast], 2-phospho-D-glycerate [leucoplast]); PFK-A; PFK II (inhibited by phosphoenolpyruvate, ADP, 2-phosphoglycolate, 13-DPG); cytosolic 6-phosphofructokinase (inhibited by ATP); chloroplastic 6-phosphofructokinase [chloroplast] (inhibited by 3-phospho-D-glycerate [chloroplast], ATP [chloroplast], phosphoenolpyruvate [chloroplast], 2-phosphoglycolate [chloroplast], 2-phospho-D-glycerate [chloroplast]); PfkA (needs or is activated by ADP, Mg2+, GDP, F6P) (inhibited by phosphoenolpyruvate); PfkB (needs or is activated by Mg2+) (inhibited by β-D-fructose 1,6-bisphosphate, phosphate, ATP, K+); PSK I [plastid] (needs or is activated by phosphate [plastid]) (inhibited by 13-DPG [plastid], phosphoenolpyruvate [plastid], 2-phosphoglycolate [plastid], 2-phospho-D-glycerate [plastid], ADP [plastid])
